Estrogens, Catechol
Homo sapiens, Comparative Toxicogenomics Database, MeSH D002393

Estrogens, Catechol binds to protein:
- ALB, IGHG1, IGHG2 (PMID 26342215)

Interactions in context:
- COMT protein polymorphism results in decreased metabolism of Estrogens, Catechol (PMID 15288375)
- COMT protein results in increased methylation of and results in decreased activity of Estrogens, Catechol (PMID 15455371)
- CYP17A1 protein polymorphism results in increased chemical synthesis of Estrogens, Catechol (PMID 15288375)
- CYP1A1 protein polymorphism results in increased chemical synthesis of Estrogens, Catechol (PMID 15288375)
- GSTM1 protein affects the metabolism of Estrogens, Catechol metabolite (PMID 15455371)
- GSTT1 protein affects the metabolism of Estrogens, Catechol metabolite (PMID 15455371)
- MAPK1 protein results in decreased susceptibility to Estrogens, Catechol (PMID 15901486)
- MAPK3 protein results in decreased susceptibility to Estrogens, Catechol (PMID 15901486)
- SULT1A1 protein results in increased sulfation of and results in decreased activity of Estrogens, Catechol (PMID 15455371)
- UGT1A1 protein results in increased glucuronidation of and results in decreased activity of Estrogens, Catechol (PMID 15455371)
